Organism: Drosophila melanogaster

Components:
- rst (Irregular chiasm C-roughest protein, UniProt Q08180)
- sns (UniProt Q0E9F2)

Evidence: physical interaction evidence used in manual assertion (ECO:0000353); intact:EBI-6896289

Complex: rst-sns cell adhesion complex
Complex Portal accession: CPX-2997
Also called: iccr-sns complex

Multi-purpose cell adhesion molecule (CAM) complex. Probable role in epithelial remodeling process in the developing eye. Role in myoblast fusion during muscle development, may be required for the recognition of founder cells and myotubes by fusion-competent myoblasts.

Gene Ontology: regulation of striated muscle tissue development (GO:0016202); cell-cell adhesion (GO:0098609); plasma membrane (GO:0005886); protein complex involved in cell adhesion (GO:0098636); compound eye photoreceptor cell differentiation (GO:0001751); regulation of myoblast fusion (GO:1901739)